Ortholog: L-cysteine desulfidase
KEGG ortholog K28981
Symbol: cds1
EC: 4.4.1.28

[Reactions catalysed]
* L-Cysteine + H2O <=> Hydrogen sulfide + Pyruvate + Ammonia (R00782)

[Pathways]
* Cysteine and methionine metabolism (map00270)
* Metabolic pathways (map01100)
